A biochemical reaction

Equation
Tetrahydrobiopterin + Anthranilate + Oxygen <=> 3-Hydroxyanthranilate + Dihydrobiopterin + H2O

Substrate-product pairs
Dihydrobiopterin / Tetrahydrobiopterin (RC00023)
Anthranilate / 3-Hydroxyanthranilate (RC00046)

Pathways
Tryptophan metabolism (map00380)

This reaction is Anthranilate,tetrahydrobiopterin:oxygen oxidoreductase (3-hydroxylating).
KEGG reaction R01816

Cross-references
RHEA: 21171
